Pathway figure: Interactive network mapping of functional metabolite-target-pathway-efficacy correlations
Paper: Geographical Variation Shapes Nutritional Metabolite Profile and Food Functionality of Houttuynia cordata. Yuanyuan Zhang, et al. Metabolites. 2025 Nov;15(11). PMC12654059, F6
Text mining of the figure suggests these Homo sapiens genes: AMY2A, PYGM, PYGL, PYGB, LPAR2, XIAP, LPAR3, MMP2, ITGB3, GZMB, CDC42, SRC, STAT3, F2, CASP8, CASP3, CASP6, CASP7

Caption: Interactive network mapping of functional metabolite-target-pathway-efficacy correlations. Green shapes represent metabolites. Purple shapes represent putative targets. Blue shapes represent the top enriched KEGG pathways, and orange shapes represent associated disease modules. Edges represent interactions between the components
